Pathway figure: The branched tetrapyrrole biosynthetic pathway of plants
Paper: Tetrapyrrole Signaling in Plants. Robert M. Larkin. Front Plant Sci. 2016;7:1586. PMC5069423, F2
Candidate Homo sapiens genes, from OCR of the figure and alias matching: RNY1, CHL1, DDX11, CS

Caption: The branched tetrapyrrole biosynthetic pathway of plants. The names of the precursors and end products of the branched tetrapyrrole biosynthetic pathway are indicated with gray. Enzyme catalyzed reactions are indicated with gray arrows. The feedback inhibition of glutamyl tRNA reductase by heme is indicated with a gray T bar. The names of proteins, such as regulatory proteins and enzymes, are indicated with black. The tetrapyrrole biosynthetic pathway was adapted from and . Genes encoding enzymes or enzyme subunits are indicated with blue. Mutants discussed in the text are indicated with red. gun5, cch, and chlh are mutant alleles of ChlH/GUN5. chld is a mutant allele of ChlD. cs, ch-42, and chli1 are mutant alleles of ChlI1. chli2 is a mutant allele of ChlI2.
